MNXR193687: reaction in the MetaNetX namespace

Reaction: PMF [side 1] + alpha-D-Col-(1->3)-[alpha-D-Col-(1->6)-]-alpha-D-Glc-(1->4)-alpha-D-Gal-(1->3)-alpha-D-GlcNAc-PP-Und [side 2] = PMF [side 2] + alpha-D-Col-(1->3)-[alpha-D-Col-(1->6)-]-alpha-D-Glc-(1->4)-alpha-D-Gal-(1->3)-alpha-D-GlcNAc-PP-Und [side 1]
Mass and charge balanced. Transport between compartments.
EC numbers: 7.5.99.a

The same reaction in each source database:
- MetaCyc RXN-22135: alpha-D-Col-(1->3)-[alpha-D-Col-(1->6)-]-alpha-D-Glc-(1->4)-alpha-D-Gal-(1->3)-alpha-D-GlcNAc-PP-Und [inside] + H+ [outside] => alpha-D-Col-(1->3)-[alpha-D-Col-(1->6)-]-alpha-D-Glc-(1->4)-alpha-D-Gal-(1->3)-alpha-D-GlcNAc-PP-Und [outside] + H+ [inside]
